Organism: Homo sapiens
Source: HGNC, mainclass

Members (6):
SIX1, SIX2, SIX3, SIX4, SIX5, SIX6

Category: SINE class homeoboxes